Reaction: 1-O-(trans-sinapoyl)-beta-D-glucose (MNXM1106720) + Pelargonidin 3-glucoside (MNXM1368464) = Pelargonin (MNXM1371951) + H(+) (MNXM1) + (E)-sinapate (MNXM726760)
Mass and charge balanced.
Compounds:
- 1-O-(trans-sinapoyl)-beta-D-glucose (MNXM1106720; chebi:16546), C17H22O10, charge 0, SMILES COC1=CC(/C=C/C(=O)O[C@@H]2O[C@H](CO)[C@@H](O)[C@H](O)[C@H]2O)=CC(OC)=C1O
- Pelargonidin 3-glucoside (MNXM1368464; seedM:cpd08919), C21H20O10, charge 0, SMILES O=C1C=C(O)C=C2OC(C3=CC=C(O)C=C3)=C(O[C@@H]3O[C@H](CO)[C@@H](O)[C@H](O)[C@H]3O)C=C12
- Pelargonin (MNXM1371951; seedM:cpd05630), C27H30O15, charge 0, SMILES O=C1C=C2OC(C3=CC=C(O)C=C3)=C(O[C@@H]3O[C@H](CO)[C@@H](O)[C@H](O)[C@H]3O)C=C2C(O[C@@H]2O[C@H](CO)[C@@H](O)[C@H](O)[C@H]2O)=C1
- H(+) (MNXM1; mnx:PROTON), H, charge 1, SMILES [H+]
- (E)-sinapate (MNXM726760; chebi:30023), C11H11O5, charge -1, SMILES COC1=CC(/C=C/C(=O)[O-])=CC(OC)=C1O

The same reaction in each source database:
- ModelSEED: 1-O-Sinapoyl-beta-D-glucose + Pelargonidin 3-glucoside = H+ + Sinapate + Pelargonin

Names: 1-O-sinapoyl-beta-D-glucose:pelargonidin-3-O-beta-D-glucoside 5-O-beta-D-glucosyltransferase

Source identifiers: ModelSEED rxn40138
MetaNetX MNXR196345
